MNXR166121: anaerobic carbon-monoxide dehydrogenase

Reaction: 2 oxidized [2Fe-2S]-[ferredoxin] (MNXM1089881) + CO (MNXM726637) + H2O (WATER) = 2 reduced [2Fe-2S]-[ferredoxin] (MNXM1089882) + CO2 (MNXM13)
Not balanced or not checked.
Compounds:
- oxidized [2Fe-2S]-[ferredoxin] (MNXM1089881; rheaG:10000)
- CO (MNXM726637; chebi:17245), CO, charge 0, SMILES [C-]#[O+]
- H2O (WATER; mnx:WATER), H2O, charge 0, SMILES [H]O[H]
- reduced [2Fe-2S]-[ferredoxin] (MNXM1089882; rheaG:10001)
- CO2 (MNXM13; chebi:16526), CO2, charge 0, SMILES O=C=O
EC numbers: 1.2.7.4 (anaerobic carbon-monoxide dehydrogenase)

The same reaction in each source database:
- Rhea 21040: CO + 2 oxidized [2Fe-2S]-[ferredoxin] + H2O = 2 reduced [2Fe-2S]-[ferredoxin] + CO2 + 2 H(+)
